Crepenynate
KEGG compound C07289
Also called: (9Z)-Octadec-9-en-12-ynoate; (Z)-9-Octadecen-12-ynoic acid; Crepenynic acid

[Properties]
* Formula: C18H30O2
* Exact mass: 278.2246
* Mol weight: 278.43

[Reactions]
* Linoleate + 2 Ferrocytochrome b5 + Oxygen + 2 H+ <=> Crepenynate + 2 Ferricytochrome b5 + 2 H2O (R05740, EC 1.14.19.39)

[Pathways]
* Linoleic acid metabolism (map00591)
* Biosynthesis of plant secondary metabolites (map01060)

[Classification]
* Lipids > FA  Fatty acyls > FA01 Fatty Acids and Conjugates > FA0103 Unsaturated fatty acids > Acetylenic fatty acids

[Cross-references]
* CAS: 2277-31-8
* PubChem: 9498
* LIPIDMAPS: LMFA01030742
* KNApSAcK: C00001278
* NIKKAJI: J13.791J
